Type: complex
Organism: Homo sapiens

Targets:
- [this complex] up-regulates the activity of RNA Polymerase III (complex) by binding. PMID 9308965

Regulator: TFIIIB
Identifier: SIGNOR-C393
Members: BDP1, TBP, BRF1, BRF2